hsa-miR-4763-5p
Homo sapiens, miRTarBase

Content: experimentally tested microRNA to target interactions; genes are those of the organism named

Weak evidence from HITS-CLIP, PMID 19536157 (9):
- AGPAT4 (1-acylglycerol-3-phosphate O-acyltransferase 4)
- CFAP77 (cilia and flagella associated protein 77)
- CRCP (CGRP receptor component)
- F2RL1 (F2R like trypsin receptor 1)
- GJB1 (gap junction protein beta 1)
- NT5C (5', 3'-nucleotidase, cytosolic)
- NUP85 (nucleoporin 85)
- RAB11B (RAB11B, member RAS oncogene family)
- TRAF1 (TNF receptor associated factor 1)

Weak evidence from HITS-CLIP, PMID 21572407 (1):
- IGF2BP1 (insulin like growth factor 2 mRNA binding protein 1)

Weak evidence from HITS-CLIP, PMID 23313552 (9):
- ANKS4B (ankyrin repeat and sterile alpha motif domain containing 4B)
- BPNT1 (3'(2'), 5'-bisphosphate nucleotidase 1)
- COX19 (cytochrome c oxidase assembly factor COX19)
- GPRIN3 (GPRIN family member 3)
- ICA1L (islet cell autoantigen 1 like)
- MYPN (myopalladin)
- PNPLA3 (patatin like domain 3, 1-acylglycerol-3-phosphate O-acyltransferase)
- UBE2B (ubiquitin conjugating enzyme E2 B)
- USP37 (ubiquitin specific peptidase 37)

Weak evidence from HITS-CLIP, PMID 23824327 (31):
ADAT1 ADO ARSL ATCAY C20orf144 CFAP298 DSN1 EPOR ERVMER34-1 FAM180B GATAD1 H2BC5 HSPA4L INTS7 MACC1 MLXIPL MMAB NT5DC3 RABAC1 RNF14 RPL14 RRP36 SENP8 SHE SMIM14
STAT5A TAF13 TAOK1 TIMM8A TRIM65 ZNF439

Weak evidence from HITS-CLIP, PMID 27418678 (1):
- STX4 (syntaxin 4)

Weak evidence from PAR-CLIP, PMID 20371350 (1):
- SHMT1 (serine hydroxymethyltransferase 1)

Weak evidence from PAR-CLIP, PMID 21572407 (1):
DEPDC1

Weak evidence from PAR-CLIP, PMID 22012620 (4):
- CD63 (CD63 molecule)
- FOXH1 (forkhead box H1)
- MYO3A (myosin IIIA)
- RAB37 (RAB37, member RAS oncogene family)

Weak evidence from PAR-CLIP, PMID 22100165 (1):
- LINC02872 (long independently transcribed non-coding RNA 2872)

Weak evidence from PAR-CLIP, PMID 22291592 (3):
TGIF2, VTI1B, CFAP410

Weak evidence from PAR-CLIP, PMID 23446348 (4):
- SLC16A13 (solute carrier family 16 member 13)
- MKI67 (marker of proliferation Ki-67)
- NUP93 (nucleoporin 93)
- KLHL9 (kelch like family member 9)

Weak evidence from PAR-CLIP, PMID 23592263 (2):
SIN3B IP6K1

Weak evidence from PAR-CLIP, PMID 24398324 (2):
- MAFK (MAF bZIP transcription factor K)
- NBPF11 (NBPF member 11)

Weak evidence from PAR-CLIP, PMID 26701625 (1):
- ARHGDIA (Rho GDP dissociation inhibitor alpha)

Weak evidence from PAR-CLIP, PMID 27292025 (4):
- PDCD4 (programmed cell death 4)
- RAPGEF1 (Rap guanine nucleotide exchange factor 1)
- RERE (arginine-glutamic acid dipeptide repeats)
- TBC1D28 (TBC1 domain family member 28)
